# Cefatrizine
KEGG drug group DG00552

## Class
* Antibacterial
* DG01710  beta-Lactam antibiotic
* DG01714  Cephalosporin skeleton group
* DG01488  Cephem
* DG01774  First-generation cephalosporin

## Members
* D02406  Cefatrizine (USAN)
* D02711  Propylene glycolate cefatrizine (JP19)

## Comment
* ATC code: J01DB07
